Gtpbp10 (MGI:MGI:2385599)
GO-CAM causal activity model. Organism: Mus musculus.

Annotated activities:
- Gtpbp10 has no recorded biological process [GO_REF:0000015]
Other statements:
- Gtpbp10 (located in mitochondrion) [PMID 18614015]